Pathway figure: Microglia Modulate Cortical Spreading Depolarizations After Ischemic Stroke: A Narrative Review
Paper: Microglia Modulate Cortical Spreading Depolarizations After Ischemic Stroke: A Narrative Review. Kathryn N. Kearns, et al. Neurocrit Care. 2022;37(Suppl 1):133-138. PMC9259539, F1
Text mining of the figure suggests these Homo sapiens genes: ATP8A2, P2RX7, TGFBI, CSAD, HSPG2, PLCE1, PLCZ1, PLCB1, PLCB2, PLCB3, PLCB4, PLCD1, PLCD3, PLCD4, PLCG1, PLCG2, GRIN1, GRIN2A, GRIN2B, GRIN2C, GRIN2D, GRIN3A, GRIN3B, NFATC1, NFATC2, NFATC3, NFATC4, NFAT5

Caption: Neuron–microglia interactions in the setting of cortical spreading depolarization (CSD). After ischemic injury, neurons and microglia can engage in a self-propagating feedback loop, potentially worsening stroke outcome. Initial CSDs, occurring during prolonged depolarization of neurons at around − 10 mV, cause increase of extracellular purines, such as adenosine triphosphate (ATP), adenosine diphosphate (ADP), and adenosine, as well as potassium (K+). ATP/ADP activate both ionotropic purinergic receptors, P2X, and metabotropic purinergic receptors, P2Y, on microglia. Activation of P2X channels mediates Ca2+ influx in microglia, whereas the activation of P2Y receptors triggers Ca2+ release from microglial endoplasmic reticulum (ER) through phospholipase C–inositol 1,4,5-trisphosphate (PLC-IP3) signaling pathways. The depletion of ER store activates the calcium release-activated calcium (CRAC) channels, mediating additional Ca2+ influx into microglia. These events converge on the major elevation of intracellular Ca2+. High Ca2+ levels stimulate the inflammatory cytokine production through the calcineurin–nuclear factor of activated T cells (NFAT) pathway. Cytokines affect the CSD threshold in the nearby neurons by modulating N-methyl-D-aspartate (NMDA) currents. Sustained activation of NMDA receptors (NMDAR) further increases K+ leak to the extracellular space, provoking the next CSD initiation and propagation. This positive feedback loop may exacerbate neuronal damage in the periinfarct penumbra after stroke
